EXOSC9 (Homo sapiens): relations recorded in PhosphoSitePlus

EXOSC9 has its phosphorylation controlled by CSNK2A1 [PMID 18452278, 18669648, 19217413, 20068231, 21406692, 21983960 and 8 more].